Phosphatidylethanolamine biosynthesis in Porphyromonas gingivalis (strain ATCC BAA-308 / W83)

Class: Phospholipid metabolism

Sub-pathway: phosphatidylethanolamine from CDP-diacylglycerol
Step 2 of 2: Phosphatidylserine decarboxylase proenzyme, gene psd (PG_0965), UniProt Q7MVS5, EC 4.1.1.65
  a 1,2-diacyl-sn-glycero-3-phospho-L-serine + H(+) = a 1,2-diacyl-sn-glycero-3-phosphoethanolamine + CO2 [RHEA:20828]
  Cofactors: pyruvate
  Location: Cell membrane; Peripheral membrane protein
  Function: Catalyzes the formation of phosphatidylethanolamine (PtdEtn) from phosphatidylserine (PtdSer).
  Evidence for the pathway: by sequence model
